Reaction: Reduced glutathione + 1-Chloro-2,4-dinitrobenzene <-> HCl + S-(2,4-Dinitrophenyl)glutathione (SABIO-RK) (part 2 of 3)

Gallus gallus: glutathione transferase (EC 2.5.1.18), P26697. Source: Characterization of chicken-liver glutathione S-transferase (GST) A1-1 and A2-2 isoenzymes and their site-directed mutants heterologously expressed in Escherichia coli: identification of Lys-15 and Ser-208 on cGSTA1-1 as residues interacting with ethacrynic acid (PMID 9359434).
  Reduced glutathione + 1-Chloro-2,4-dinitrobenzene => S-(2,4-Dinitrophenyl)glutathione + HCl; tissue liver; rate law Michaelis-Menten; recombinant; pH 6.5, 25 °C; kcat/Km(1-Chloro-2,4-dinitrobenzene) 1600 M^-1 s^-1, Km(1-Chloro-2,4-dinitrobenzene) 0.000915 ± 2e-05 M, kcat 1.44 ± 0.04 s^-1, Vmax 3.017e-05 ± 6.667e-07 mol s^-1 g^-1, concentration(Reduced glutathione) 0.001 M
  Reduced glutathione + 1-Chloro-2,4-dinitrobenzene => HCl + S-(2,4-Dinitrophenyl)glutathione; tissue liver
  1-Chloro-2,4-dinitrobenzene + Reduced glutathione => S-(2,4-Dinitrophenyl)glutathione + HCl; tissue liver
Gallus gallus: glutathione transferase (EC 2.5.1.18), Q08392. Source: Characterization of chicken-liver glutathione S-transferase (GST) A1-1 and A2-2 isoenzymes and their site-directed mutants heterologously expressed in Escherichia coli: identification of Lys-15 and Ser-208 on cGSTA1-1 as residues interacting with ethacrynic acid (PMID 9359434).
  Reduced glutathione + 1-Chloro-2,4-dinitrobenzene => HCl + S-(2,4-Dinitrophenyl)glutathione; tissue liver; rate law Michaelis-Menten; recombinant; pH 6.5, 25 °C; Km(1-Chloro-2,4-dinitrobenzene) 0.002757 ± 7.3e-05 M, Vmax 0.000536 ± 3.333e-06 mol s^-1 g^-1, kcat 26.53 ± 0.92 s^-1, concentration(Reduced glutathione) 0.001 M, kcat/Km(1-Chloro-2,4-dinitrobenzene) 9600 M^-1 s^-1
  Reduced glutathione + 1-Chloro-2,4-dinitrobenzene => S-(2,4-Dinitrophenyl)glutathione + HCl; tissue liver
Homo sapiens: glutathione transferase (EC 2.5.1.18).
  Reduced glutathione + 1-Chloro-2,4-dinitrobenzene => HCl + S-(2,4-Dinitrophenyl)glutathione; rate law Ordered Bi Bi; recombinant; pH 6.2; concentration(Reduced glutathione) 2e-05 to 0.002 M, kcat 5 ± 0.4 s^-1, Km(Reduced glutathione) 8.4e-05 ± 1e-05 M, concentration(1-Chloro-2,4-dinitrobenzene) 2e-05 to 0.002 M, kcat/Km(Reduced glutathione) 6e+04 M^-1 s^-1, Km(1-Chloro-2,4-dinitrobenzene) 0.0028 ± 0.00045 M, kcat/Km(1-Chloro-2,4-dinitrobenzene) 1833 M^-1 s^-1
  Reduced glutathione + 1-Chloro-2,4-dinitrobenzene => HCl + S-(2,4-Dinitrophenyl)glutathione; rate law Competitive inhibition; recombinant; pH 6.2; concentration(1-Chloro-2,4-dinitrobenzene) 2e-05 to 0.002 M, Ki(S-Methyl-2-naphthylglutathione) 5.4e-06 ± 2e-07 M, concentration(Reduced glutathione) 2e-05 to 0.002 M
  Reduced glutathione + 1-Chloro-2,4-dinitrobenzene => S-(2,4-Dinitrophenyl)glutathione + HCl; rate law Competitive inhibition; recombinant; pH 6.2; concentration(Reduced glutathione) 2e-05 to 0.002 M, Ki(S-(p-Nitrobenzyl)-glutathione) 1e-05 ± 1.2e-06 M, concentration(1-Chloro-2,4-dinitrobenzene) 2e-05 to 0.002 M
  1-Chloro-2,4-dinitrobenzene + Reduced glutathione => HCl + S-(2,4-Dinitrophenyl)glutathione; rate law Competitive inhibition; recombinant; pH 6.2; concentration(1-Chloro-2,4-dinitrobenzene) 2e-05 to 0.002 M, concentration(Reduced glutathione) 2e-05 to 0.002 M, Ki(S-Methyl GSH) 7.81e-05 ± 1.56e-05 M
  Reduced glutathione + 1-Chloro-2,4-dinitrobenzene => S-(2,4-Dinitrophenyl)glutathione + HCl; rate law Competitive inhibition; recombinant; pH 6.2; Ki(S-Butylglutathione) 2.31e-05 ± 9e-07 M, concentration(1-Chloro-2,4-dinitrobenzene) 2e-05 to 0.002 M, concentration(Reduced glutathione) 2e-05 to 0.002 M
  1-Chloro-2,4-dinitrobenzene + Reduced glutathione => S-(2,4-Dinitrophenyl)glutathione + HCl; rate law Competitive inhibition; recombinant; pH 6.2; concentration(1-Chloro-2,4-dinitrobenzene) 2e-05 to 0.002 M, Ki(S-Hexylglutathione) 2.54e-06 ± 1.1e-07 M, concentration(Reduced glutathione) 2e-05 to 0.002 M
  Reduced glutathione + 1-Chloro-2,4-dinitrobenzene => S-(2,4-Dinitrophenyl)glutathione + HCl; rate law Competitive inhibition; recombinant; pH 6.2; concentration(1-Chloro-2,4-dinitrobenzene) 2e-05 to 0.002 M, concentration(Reduced glutathione) 2e-05 to 0.002 M, Ki(S-Octyl GSH) 1e-05 ± 1.2e-06 M
  1-Chloro-2,4-dinitrobenzene + Reduced glutathione => S-(2,4-Dinitrophenyl)glutathione + HCl; rate law Competitive inhibition; recombinant; pH 6.2; concentration(1-Chloro-2,4-dinitrobenzene) 2e-05 to 0.002 M, concentration(Reduced glutathione) 2e-05 to 0.002 M, Ki(Glutathionesulfonic acid) 7.9e-06 ± 4e-07 M
  1-Chloro-2,4-dinitrobenzene + Reduced glutathione => S-(2,4-Dinitrophenyl)glutathione + HCl; rate law Competitive inhibition; recombinant; pH 6.2; concentration(1-Chloro-2,4-dinitrobenzene) 2e-05 to 0.002 M, concentration(Reduced glutathione) 2e-05 to 0.002 M, Ki(S-(1,2-Dicarboxyethyl)glutathione) 5.4e-06 ± 3e-07 M
  1-Chloro-2,4-dinitrobenzene + Reduced glutathione => S-(2,4-Dinitrophenyl)glutathione + HCl; rate law Competitive product inhibition; recombinant; pH 6.2; Ki(S-(2,4-Dinitrophenyl)glutathione) 3.2e-05 ± 1.6e-05 M, concentration(1-Chloro-2,4-dinitrobenzene) 2e-05 to 0.002 M, concentration(Reduced glutathione) 2e-05 to 0.002 M
  1-Chloro-2,4-dinitrobenzene + Reduced glutathione => S-(2,4-Dinitrophenyl)glutathione + HCl; rate law Mixed product inhibition; recombinant; pH 6.2; concentration(Reduced glutathione) 2e-05 to 0.002 M, concentration(1-Chloro-2,4-dinitrobenzene) 2e-05 to 0.002 M, Ki(S-(2,4-Dinitrophenyl)glutathione) 0.0026 ± 0.0003 M
Homo sapiens: glutathione transferase (EC 2.5.1.18). Source: A molecular genetic approach for the identification of essential residues in human glutathione S-transferase function in Escherichia coli (PMID 7814427).
  Reduced glutathione + 1-Chloro-2,4-dinitrobenzene => S-(2,4-Dinitrophenyl)glutathione + HCl; recombinant; pH 6.5, 25 °C; kcat 93 s^-1, concentration(Reduced glutathione) 0.001 M, kcat/Km(1-Chloro-2,4-dinitrobenzene) 4.24e+05 M^-1 s^-1, Km(1-Chloro-2,4-dinitrobenzene) 0.00022 M
  1-Chloro-2,4-dinitrobenzene + Reduced glutathione => S-(2,4-Dinitrophenyl)glutathione + HCl
  1-Chloro-2,4-dinitrobenzene + Reduced glutathione => HCl + S-(2,4-Dinitrophenyl)glutathione
  Reduced glutathione + 1-Chloro-2,4-dinitrobenzene => S-(2,4-Dinitrophenyl)glutathione + HCl
  1-Chloro-2,4-dinitrobenzene + Reduced glutathione => HCl + S-(2,4-Dinitrophenyl)glutathione; recombinant; pH 6.5, 25 °C; kcat/Km(Reduced glutathione) 5.11e+05 M^-1 s^-1, Km(Reduced glutathione) 0.00026 M, kcat 132 s^-1
  Reduced glutathione + 1-Chloro-2,4-dinitrobenzene => HCl + S-(2,4-Dinitrophenyl)glutathione
Homo sapiens: glutathione transferase (EC 2.5.1.18), PTGES (O14684). Source: Human microsomal prostaglandin E synthase-1: purification, functional characterization, and projection structure determination (PMID 12672824).
  Reduced glutathione + 1-Chloro-2,4-dinitrobenzene => S-(2,4-Dinitrophenyl)glutathione + HCl; cofactor Reduced glutathione
Homo sapiens: glutathione transferase (EC 2.5.1.18), HPGDS (O60760). Source: Structure and chromosomal localization of human and mouse genes for hematopoietic prostaglandin D synthase. Conservation of the ancestral genomic structure of sigma-class glutathione S-transferase (PMID 10824118).
  1-Chloro-2,4-dinitrobenzene + Reduced glutathione => S-(2,4-Dinitrophenyl)glutathione + HCl; tissue placenta; recombinant; pH 7.5, 25 °C; specific enz. activity 6.667e-05 mol s^-1 g^-1, Km(Reduced glutathione) 0.0076 M, Km(1-Chloro-2,4-dinitrobenzene) 0.0032 M
Homo sapiens: glutathione transferase (EC 2.5.1.18), HPGDS (O60760). Source: Mammalian class Sigma glutathione S-transferases: catalytic properties and tissue-specific expression of human and rat GSH-dependent prostaglandin D2 synthases (PMID 11672424).
  1-Chloro-2,4-dinitrobenzene + Reduced glutathione => S-(2,4-Dinitrophenyl)glutathione + HCl; tissue placenta; recombinant; 37 °C; Km(Reduced glutathione) 0.008 M, specific enz. activity 8.433e-05 ± 1.667e-07 mol s^-1 g^-1
Homo sapiens: glutathione transferase (EC 2.5.1.18), GSTA1 (P08263). Source: Structural basis for catalytic differences between alpha class human glutathione transferases hGSTA1-1 and hGSTA2-2 for glutathione conjugation of environmental carcinogen benzo[a]pyrene-7,8-diol-9,10-epoxide (PMID 15274625).
  Reduced glutathione + 1-Chloro-2,4-dinitrobenzene => S-(2,4-Dinitrophenyl)glutathione + HCl; recombinant; pH 7.5, 25 °C; concentration(1-Chloro-2,4-dinitrobenzene) 0.0001 to 0.0012 M, Km(1-Chloro-2,4-dinitrobenzene) 0.0003 ± 7e-05 M, kcat/Km(1-Chloro-2,4-dinitrobenzene) 1.53e+05 ± 1.8e+04 M^-1 s^-1, Vmax 0.0009333 ± 6.667e-05 mol s^-1 g^-1, concentration(Reduced glutathione) 0.001 M, concentration(unknown compound) 0.02 mg/ml, kcat 46 ± 3 s^-1
Homo sapiens: glutathione transferase (EC 2.5.1.18), GSTA1 (P08263). Source: Phospholipid hydroperoxide glutathione peroxidase activity of human glutathione transferases (PMID 9576856).
  Reduced glutathione + 1-Chloro-2,4-dinitrobenzene => HCl + S-(2,4-Dinitrophenyl)glutathione; rate law Michaelis-Menten; recombinant; pH 6.5, 25 °C; concentration(1-Chloro-2,4-dinitrobenzene) 0.001 M, kcat 9.8 s^-1, concentration(Reduced glutathione) 0.0001 to 0.004 M, Km(Reduced glutathione) 0.00024 ± 5e-05 M, kcat/Km(Reduced glutathione) 4.1e+04 M^-1 s^-1
  Reduced glutathione + 1-Chloro-2,4-dinitrobenzene => S-(2,4-Dinitrophenyl)glutathione + HCl
  1-Chloro-2,4-dinitrobenzene + Reduced glutathione => HCl + S-(2,4-Dinitrophenyl)glutathione
Homo sapiens: glutathione transferase (EC 2.5.1.18), GSTA2 (P09210). Source: Structural basis for catalytic differences between alpha class human glutathione transferases hGSTA1-1 and hGSTA2-2 for glutathione conjugation of environmental carcinogen benzo[a]pyrene-7,8-diol-9,10-epoxide (PMID 15274625).
  1-Chloro-2,4-dinitrobenzene + Reduced glutathione => HCl + S-(2,4-Dinitrophenyl)glutathione; recombinant; pH 7.5, 25 °C; concentration(1-Chloro-2,4-dinitrobenzene) 0.0001 to 0.0012 M, concentration(unknown compound) 0.04 mg/ml, kcat 15 ± 2 s^-1, Vmax 0.0003 ± 3.333e-05 mol s^-1 g^-1, concentration(Reduced glutathione) 0.001 M, kcat/Km(1-Chloro-2,4-dinitrobenzene) 3e+04 ± 6000 M^-1 s^-1, Km(1-Chloro-2,4-dinitrobenzene) 0.0005 ± 0.00013 M
  1-Chloro-2,4-dinitrobenzene + Reduced glutathione => S-(2,4-Dinitrophenyl)glutathione + HCl
  Reduced glutathione + 1-Chloro-2,4-dinitrobenzene => HCl + S-(2,4-Dinitrophenyl)glutathione
  Reduced glutathione + 1-Chloro-2,4-dinitrobenzene => S-(2,4-Dinitrophenyl)glutathione + HCl
  1-Chloro-2,4-dinitrobenzene + Reduced glutathione => HCl + S-(2,4-Dinitrophenyl)glutathione
Homo sapiens: glutathione transferase (EC 2.5.1.18), GSTP1 (P09211). Source: Naturally occurring Phe151Leu substitution near a conserved folding module lowers stability of glutathione transferase P1-1 (PMID 12818186).
  1-Chloro-2,4-dinitrobenzene + Reduced glutathione => HCl + S-(2,4-Dinitrophenyl)glutathione; tissue blood
  Reduced glutathione + 1-Chloro-2,4-dinitrobenzene => HCl + S-(2,4-Dinitrophenyl)glutathione; tissue blood
  1-Chloro-2,4-dinitrobenzene + Reduced glutathione => S-(2,4-Dinitrophenyl)glutathione + HCl; tissue blood; recombinant; pH 6.5, 30 °C; concentration(Reduced glutathione) 0.005 M, concentration(1-Chloro-2,4-dinitrobenzene) 2.5e-06 to 0.0015 M, Km(1-Chloro-2,4-dinitrobenzene) 0.0011 ± 0.0002 M, kcat 48 ± 4 s^-1, kcat/Km(1-Chloro-2,4-dinitrobenzene) 4.5e+04 ± 9000 M^-1 s^-1
  1-Chloro-2,4-dinitrobenzene + Reduced glutathione => HCl + S-(2,4-Dinitrophenyl)glutathione; tissue blood; recombinant; pH 6.5, 30 °C; concentration(Reduced glutathione) 0.005 M, concentration(1-Chloro-2,4-dinitrobenzene) 2.5e-06 to 0.0015 M, Km(1-Chloro-2,4-dinitrobenzene) 0.0011 ± 0.0001 M, kcat/Km(1-Chloro-2,4-dinitrobenzene) 5.7e+04 ± 7000 M^-1 s^-1, kcat 63 ± 4 s^-1
  1-Chloro-2,4-dinitrobenzene + Reduced glutathione => HCl + S-(2,4-Dinitrophenyl)glutathione; tissue blood; recombinant; pH 6.5, 30 °C; concentration(Reduced glutathione) 0.005 M, concentration(1-Chloro-2,4-dinitrobenzene) 2.5e-06 to 0.0015 M, Km(1-Chloro-2,4-dinitrobenzene) 0.0009 ± 0.0001 M, kcat/Km(1-Chloro-2,4-dinitrobenzene) 1.08e+05 ± 1.1e+04 M^-1 s^-1, kcat 96 ± 4 s^-1
Homo sapiens: glutathione transferase (EC 2.5.1.18), GSTP1 (P09211). Source: Participation of the phenolic hydroxyl group of Tyr-8 in the catalytic mechanism of human glutathione transferase P1-1 (PMID 1637343).
  Reduced glutathione + 1-Chloro-2,4-dinitrobenzene => S-(2,4-Dinitrophenyl)glutathione + HCl; rate law Michaelis-Menten; recombinant; pH 6.5, 30 °C; Km(Reduced glutathione) 0.0005 ± 0.0001 M, concentration(1-Chloro-2,4-dinitrobenzene) 0.002 M, kcat/Km(Reduced glutathione) 3.45e+05 ± 9000 M^-1 s^-1, Vmax 0.004783 ± 0.0006667 mol s^-1 g^-1
  Reduced glutathione + 1-Chloro-2,4-dinitrobenzene => HCl + S-(2,4-Dinitrophenyl)glutathione
  Reduced glutathione + 1-Chloro-2,4-dinitrobenzene => S-(2,4-Dinitrophenyl)glutathione + HCl; rate law Michaelis-Menten; recombinant; pH 6.5, 30 °C; Km(1-Chloro-2,4-dinitrobenzene) 0.0026 ± 0.0002 M, Vmax 0.0095 ± 0.0005 mol s^-1 g^-1, concentration(Reduced glutathione) 0.006 M, kcat/Km(1-Chloro-2,4-dinitrobenzene) 8.3e+04 ± 2000 M^-1 s^-1
  1-Chloro-2,4-dinitrobenzene + Reduced glutathione => S-(2,4-Dinitrophenyl)glutathione + HCl
  Reduced glutathione + 1-Chloro-2,4-dinitrobenzene => HCl + S-(2,4-Dinitrophenyl)glutathione; inhibited by S-Hexyl-glutathione
  Reduced glutathione + 1-Chloro-2,4-dinitrobenzene => S-(2,4-Dinitrophenyl)glutathione + HCl; inhibited by S-Hexyl-glutathione
  Reduced glutathione + 1-Chloro-2,4-dinitrobenzene => HCl + S-(2,4-Dinitrophenyl)glutathione; inhibited by S-o-Iodobenzyl-glutathione
Homo sapiens: glutathione transferase (EC 2.5.1.18), GSTP1 (P09211). Source: Structure-Activity Relationships and Thermal Stability of Human Glutathione Transferase P1-1 Governd by the H-site Residue 105 (PMID 9600848).
  1-Chloro-2,4-dinitrobenzene + Reduced glutathione => S-(2,4-Dinitrophenyl)glutathione + HCl
  Reduced glutathione + 1-Chloro-2,4-dinitrobenzene => S-(2,4-Dinitrophenyl)glutathione + HCl
  values for mutant Ala105, pH 6.5, 30.0 °C: Km(1-Chloro-2,4-dinitrobenzene) 0.005 M, kcat(1-Chloro-2,4-dinitrobenzene) 90.2 s^-1, kcat/Km(1-Chloro-2,4-dinitrobenzene) 1.8e+04 M^-1 s^-1
  values for mutant Val105, pH 6.5, 30.0 °C: Km(1-Chloro-2,4-dinitrobenzene) 0.0033 M, kcat(1-Chloro-2,4-dinitrobenzene) 111 s^-1, kcat/Km(1-Chloro-2,4-dinitrobenzene) 4.25e+04 M^-1 s^-1
  values for mutant Ile105, pH 6.5, 30.0 °C: Km(1-Chloro-2,4-dinitrobenzene) 0.0012 M, kcat(1-Chloro-2,4-dinitrobenzene) 122 s^-1, kcat/Km(1-Chloro-2,4-dinitrobenzene) 9.82e+04 M^-1 s^-1
  values for mutant Trp105, pH 6.5, 30.0 °C: Km(1-Chloro-2,4-dinitrobenzene) 0.0026 M, kcat(1-Chloro-2,4-dinitrobenzene) 106 s^-1, kcat/Km(1-Chloro-2,4-dinitrobenzene) 3.2e+04 M^-1 s^-1
Homo sapiens: glutathione transferase (EC 2.5.1.18), GSTM1 (P09488). Source: The Enhanced Affinity for Thiolate Anion and Activation of Enzyme-bound Glutathione Is Governed by an Arginine Residue of Human Mu Class Glutathione S-Transferases (PMID 10652317).
  1-Chloro-2,4-dinitrobenzene + Reduced glutathione => HCl + S-(2,4-Dinitrophenyl)glutathione; rate law Random sequential; recombinant; pH 4; kcat/Km(Reduced glutathione) 3.9e+05 M^-1 s^-1, Km(1-Chloro-2,4-dinitrobenzene) 0.00031 ± 5e-05 M, Km(Reduced glutathione) 0.00014 ± 3e-05 M, concentration(Reduced glutathione) 2e-06 to 0.005 M, concentration(1-Chloro-2,4-dinitrobenzene) 5e-06 to 0.0025 M, kcat 54.2 ± 5.1 s^-1, kcat/Km(1-Chloro-2,4-dinitrobenzene) 1.7e+05 M^-1 s^-1
  1-Chloro-2,4-dinitrobenzene + Reduced glutathione => HCl + S-(2,4-Dinitrophenyl)glutathione
Homo sapiens: glutathione transferase (EC 2.5.1.18), GSTM3 (P21266). Source: An asparagine-phenylalanine substitution accounts for catalytic differences between hGSTM3-3 and other human class mu glutathione S-transferases (PMID 10587441).
  1-Chloro-2,4-dinitrobenzene + Reduced glutathione => S-(2,4-Dinitrophenyl)glutathione + HCl; recombinant; pH 6.5, 30 °C; Km(Reduced glutathione) 8.4e-05 M, kcat 5.43 s^-1, kcat/Km(Reduced glutathione) 6.46e+04 M^-1 s^-1, kcat/Km(1-Chloro-2,4-dinitrobenzene) 4900 M^-1 s^-1, Km(1-Chloro-2,4-dinitrobenzene) 0.0011 M
  1-Chloro-2,4-dinitrobenzene + Reduced glutathione => S-(2,4-Dinitrophenyl)glutathione + HCl
  Reduced glutathione + 1-Chloro-2,4-dinitrobenzene => S-(2,4-Dinitrophenyl)glutathione + HCl
  Reduced glutathione + 1-Chloro-2,4-dinitrobenzene => HCl + S-(2,4-Dinitrophenyl)glutathione
  1-Chloro-2,4-dinitrobenzene + Reduced glutathione => HCl + S-(2,4-Dinitrophenyl)glutathione
Homo sapiens: glutathione transferase (EC 2.5.1.18), GSTM3 (P21266), GSTM5 (P46439). Source: An asparagine-phenylalanine substitution accounts for catalytic differences between hGSTM3-3 and other human class mu glutathione S-transferases (PMID 10587441).
  Reduced glutathione + 1-Chloro-2,4-dinitrobenzene => S-(2,4-Dinitrophenyl)glutathione + HCl
  values for wildtype hGSTM3, pH 6.5, 30.0 °C: Km(Reduced glutathione) 8.4e-05 M, Km(1-Chloro-2,4-dinitrobenzene) 0.0011 M, kcat(Reduced glutathione) 5.43 s^-1, kcat(1-Chloro-2,4-dinitrobenzene) 5.43 s^-1, kcat/Km(Reduced glutathione) 6.46e+04 M^-1 s^-1, kcat/Km(1-Chloro-2,4-dinitrobenzene) 4900 M^-1 s^-1
  values for mutant (N212F/N213G) hGSTM3, pH 6.5, 30.0 °C: Km(Reduced glutathione) 0.000105 M, Km(1-Chloro-2,4-dinitrobenzene) 0.00048 M, kcat(Reduced glutathione) 75 s^-1, kcat(1-Chloro-2,4-dinitrobenzene) 75 s^-1, kcat/Km(Reduced glutathione) 7.14e+05 M^-1 s^-1, kcat/Km(1-Chloro-2,4-dinitrobenzene) 1.562e+05 M^-1 s^-1
  values for mutant (N212G/N213G) hGSTM3, pH 6.5, 30.0 °C: Km(1-Chloro-2,4-dinitrobenzene) 0.00044 M, Km(Reduced glutathione) 0.00011 M, kcat(1-Chloro-2,4-dinitrobenzene) 14.7 s^-1, kcat(Reduced glutathione) 14.7 s^-1, kcat/Km(1-Chloro-2,4-dinitrobenzene) 3.34e+04 M^-1 s^-1, kcat/Km(Reduced glutathione) 1.336e+05 M^-1 s^-1
  values for mutant chimeric: 1-197 from P21266, 194-217 from P46439, pH 6.5, 30.0 °C: Km(1-Chloro-2,4-dinitrobenzene) 0.0005 M, Km(Reduced glutathione) 0.00013 M, kcat(1-Chloro-2,4-dinitrobenzene) 16.6 s^-1, kcat(Reduced glutathione) 16.6 s^-1, kcat/Km(Reduced glutathione) 1.277e+05 M^-1 s^-1, kcat/Km(1-Chloro-2,4-dinitrobenzene) 3.32e+04 M^-1 s^-1
  values for mutant (N212F) hGSTM3, pH 6.5, 30.0 °C: Km(Reduced glutathione) 2e-05 M, Km(1-Chloro-2,4-dinitrobenzene) 0.0012 M, kcat(Reduced glutathione) 27.6 s^-1, kcat(1-Chloro-2,4-dinitrobenzene) 27.6 s^-1, kcat/Km(1-Chloro-2,4-dinitrobenzene) 2.42e+04 M^-1 s^-1, kcat/Km(Reduced glutathione) 1.38e+06 M^-1 s^-1
  values for mutant (N212G) hGSTM3, pH 6.5, 30.0 °C: Km(Reduced glutathione) 0.0001 M, Km(1-Chloro-2,4-dinitrobenzene) 0.0004 M, kcat(Reduced glutathione) 5.5 s^-1, kcat(1-Chloro-2,4-dinitrobenzene) 5.5 s^-1, kcat/Km(Reduced glutathione) 5.5e+04 M^-1 s^-1, kcat/Km(1-Chloro-2,4-dinitrobenzene) 1.38e+04 M^-1 s^-1
  values for mutant (N213G) hGSTM3, pH 6.5, 30.0 °C: Km(1-Chloro-2,4-dinitrobenzene) 0.00041 M, Km(Reduced glutathione) 0.00012 M, kcat(1-Chloro-2,4-dinitrobenzene) 14.1 s^-1, kcat(Reduced glutathione) 14.1 s^-1, kcat/Km(Reduced glutathione) 1.175e+05 M^-1 s^-1, kcat/Km(1-Chloro-2,4-dinitrobenzene) 3.44e+04 M^-1 s^-1
  values for mutant (Y119A) hGSTM3, pH 6.5, 30.0 °C: Km(Reduced glutathione) 0.00015 M, Km(1-Chloro-2,4-dinitrobenzene) 0.002 M, kcat(Reduced glutathione) 2.3 s^-1, kcat(1-Chloro-2,4-dinitrobenzene) 2.3 s^-1, kcat/Km(1-Chloro-2,4-dinitrobenzene) 1150 M^-1 s^-1, kcat/Km(Reduced glutathione) 1.53e+04 M^-1 s^-1
  values for mutant (Y119F) hGSTM3, pH 6.5, 30.0 °C: Km(Reduced glutathione) 0.00016 M, Km(1-Chloro-2,4-dinitrobenzene) 0.0021 M, kcat(Reduced glutathione) 27.1 s^-1, kcat(1-Chloro-2,4-dinitrobenzene) 27.1 s^-1, kcat/Km(1-Chloro-2,4-dinitrobenzene) 1.29e+04 M^-1 s^-1, kcat/Km(Reduced glutathione) 1.694e+05 M^-1 s^-1
  values for mutant (Y119A/N212F) hGSTM3, pH 6.5, 30.0 °C: Km(1-Chloro-2,4-dinitrobenzene) 0.002 M, Km(Reduced glutathione) 0.00013 M, kcat(1-Chloro-2,4-dinitrobenzene) 24.5 s^-1, kcat(Reduced glutathione) 24.5 s^-1, kcat/Km(Reduced glutathione) 1.885e+05 M^-1 s^-1, kcat/Km(1-Chloro-2,4-dinitrobenzene) 1.23e+04 M^-1 s^-1
  values for mutant (Y119F/N212F) hGSTM3, pH 6.5, 30.0 °C: Km(1-Chloro-2,4-dinitrobenzene) 0.00016 M, Km(Reduced glutathione) 0.0001 M, kcat(1-Chloro-2,4-dinitrobenzene) 122 s^-1, kcat(Reduced glutathione) 122 s^-1, kcat/Km(1-Chloro-2,4-dinitrobenzene) 7.63e+05 M^-1 s^-1, kcat/Km(Reduced glutathione) 1.22e+06 M^-1 s^-1
  values for mutant (Y119A/N212F/N213G) hGSTM3, pH 6.5, 30.0 °C: Km(Reduced glutathione) 0.00011 M, Km(1-Chloro-2,4-dinitrobenzene) 0.0024 M, kcat(Reduced glutathione) 17.7 s^-1, kcat(1-Chloro-2,4-dinitrobenzene) 17.7 s^-1, kcat/Km(1-Chloro-2,4-dinitrobenzene) 7400 M^-1 s^-1, kcat/Km(Reduced glutathione) 1.61e+05 M^-1 s^-1
  values for mutant (Y119F/N212F/N213G) hGSTM3, pH 6.5, 30.0 °C: Km(1-Chloro-2,4-dinitrobenzene) 8e-05 M, Km(Reduced glutathione) 0.00013 M, kcat(1-Chloro-2,4-dinitrobenzene) 52.3 s^-1, kcat(Reduced glutathione) 52.3 s^-1, kcat/Km(Reduced glutathione) 4.02e+05 M^-1 s^-1, kcat/Km(1-Chloro-2,4-dinitrobenzene) 6.53e+05 M^-1 s^-1
  values for mutant chimeric: aa 1-196 from P46439, aa 201-224 from P21266, pH 6.5, 30.0 °C: Km(1-Chloro-2,4-dinitrobenzene) 0.00062 M, Km(Reduced glutathione) 0.0004 M, kcat(1-Chloro-2,4-dinitrobenzene) 6.2 s^-1, kcat(Reduced glutathione) 6.2 s^-1, kcat/Km(Reduced glutathione) 1.55e+04 M^-1 s^-1, kcat/Km(1-Chloro-2,4-dinitrobenzene) 1e+04 M^-1 s^-1
  values for wildtype hGSTM5, pH 6.5, 30.0 °C: Km(Reduced glutathione) 0.00039 M, Km(1-Chloro-2,4-dinitrobenzene) 0.0001 M, kcat(Reduced glutathione) 59.7 s^-1, kcat(1-Chloro-2,4-dinitrobenzene) 59.7 s^-1, kcat/Km(1-Chloro-2,4-dinitrobenzene) 5.97e+05 M^-1 s^-1, kcat/Km(Reduced glutathione) 1.531e+05 M^-1 s^-1
  values for mutant (delPVC) hGSTM3, pH 6.5, 30.0 °C: Km(Reduced glutathione) 0.0001 M, Km(1-Chloro-2,4-dinitrobenzene) 0.001 M, kcat(Reduced glutathione) 4.2 s^-1, kcat(1-Chloro-2,4-dinitrobenzene) 4.2 s^-1, kcat/Km(1-Chloro-2,4-dinitrobenzene) 4200 M^-1 s^-1, kcat/Km(Reduced glutathione) 4.2e+04 M^-1 s^-1
Homo sapiens: glutathione transferase (EC 2.5.1.18), GSTM2 (P28161). Source: The Enhanced Affinity for Thiolate Anion and Activation of Enzyme-bound Glutathione Is Governed by an Arginine Residue of Human Mu Class Glutathione S-Transferases (PMID 10652317).
  Reduced glutathione + 1-Chloro-2,4-dinitrobenzene => S-(2,4-Dinitrophenyl)glutathione + HCl; rate law Random sequential; recombinant; pH 4; Km(1-Chloro-2,4-dinitrobenzene) 0.00026 ± 4e-05 M, kcat 89.3 ± 5.4 s^-1, concentration(Reduced glutathione) 2e-06 to 0.005 M, kcat/Km(1-Chloro-2,4-dinitrobenzene) 3.4e+05 M^-1 s^-1, Km(Reduced glutathione) 1.1e-05 ± 4e-06 M, kcat/Km(Reduced glutathione) 8.1e+06 M^-1 s^-1, concentration(1-Chloro-2,4-dinitrobenzene) 5e-06 to 0.0025 M
  Reduced glutathione + 1-Chloro-2,4-dinitrobenzene => S-(2,4-Dinitrophenyl)glutathione + HCl
  1-Chloro-2,4-dinitrobenzene + Reduced glutathione => S-(2,4-Dinitrophenyl)glutathione + HCl
  Reduced glutathione + 1-Chloro-2,4-dinitrobenzene => HCl + S-(2,4-Dinitrophenyl)glutathione
Homo sapiens: glutathione transferase (EC 2.5.1.18), GSTM5 (P46439). Source: An asparagine-phenylalanine substitution accounts for catalytic differences between hGSTM3-3 and other human class mu glutathione S-transferases (PMID 10587441).
  1-Chloro-2,4-dinitrobenzene + Reduced glutathione => S-(2,4-Dinitrophenyl)glutathione + HCl; recombinant; pH 6.5, 30 °C; kcat/Km(Reduced glutathione) 1.531e+05 M^-1 s^-1, Km(Reduced glutathione) 0.00039 M, kcat/Km(1-Chloro-2,4-dinitrobenzene) 5.97e+05 M^-1 s^-1, kcat 59.7 s^-1, Km(1-Chloro-2,4-dinitrobenzene) 0.0001 M
Homo sapiens: glutathione transferase (EC 2.5.1.18), GSTM5 (P46439), GSTM3 (P21266). Source: An asparagine-phenylalanine substitution accounts for catalytic differences between hGSTM3-3 and other human class mu glutathione S-transferases (PMID 10587441).
  1-Chloro-2,4-dinitrobenzene + Reduced glutathione => S-(2,4-Dinitrophenyl)glutathione + HCl
  values for wildtype hGSTM3, pH 6.5, 30.0 °C: Km(Reduced glutathione) 8.4e-05 M, Km(1-Chloro-2,4-dinitrobenzene) 0.0011 M, kcat(Reduced glutathione) 5.43 s^-1, kcat(1-Chloro-2,4-dinitrobenzene) 5.43 s^-1, kcat/Km(Reduced glutathione) 6.46e+04 M^-1 s^-1, kcat/Km(1-Chloro-2,4-dinitrobenzene) 4900 M^-1 s^-1
  values for mutant (N212F/N213G) hGSTM3, pH 6.5, 30.0 °C: Km(Reduced glutathione) 0.000105 M, Km(1-Chloro-2,4-dinitrobenzene) 0.00048 M, kcat(Reduced glutathione) 75 s^-1, kcat(1-Chloro-2,4-dinitrobenzene) 75 s^-1, kcat/Km(Reduced glutathione) 7.14e+05 M^-1 s^-1, kcat/Km(1-Chloro-2,4-dinitrobenzene) 1.562e+05 M^-1 s^-1
  values for mutant (N212G/N213G) hGSTM3, pH 6.5, 30.0 °C: Km(1-Chloro-2,4-dinitrobenzene) 0.00044 M, Km(Reduced glutathione) 0.00011 M, kcat(1-Chloro-2,4-dinitrobenzene) 14.7 s^-1, kcat(Reduced glutathione) 14.7 s^-1, kcat/Km(1-Chloro-2,4-dinitrobenzene) 3.34e+04 M^-1 s^-1, kcat/Km(Reduced glutathione) 1.336e+05 M^-1 s^-1
  values for mutant chimeric: 1-197 from P21266, 194-217 from P46439, pH 6.5, 30.0 °C: Km(1-Chloro-2,4-dinitrobenzene) 0.0005 M, Km(Reduced glutathione) 0.00013 M, kcat(1-Chloro-2,4-dinitrobenzene) 16.6 s^-1, kcat(Reduced glutathione) 16.6 s^-1, kcat/Km(Reduced glutathione) 1.277e+05 M^-1 s^-1, kcat/Km(1-Chloro-2,4-dinitrobenzene) 3.32e+04 M^-1 s^-1
  values for mutant (N212F) hGSTM3, pH 6.5, 30.0 °C: Km(Reduced glutathione) 2e-05 M, Km(1-Chloro-2,4-dinitrobenzene) 0.0012 M, kcat(Reduced glutathione) 27.6 s^-1, kcat(1-Chloro-2,4-dinitrobenzene) 27.6 s^-1, kcat/Km(1-Chloro-2,4-dinitrobenzene) 2.42e+04 M^-1 s^-1, kcat/Km(Reduced glutathione) 1.38e+06 M^-1 s^-1
  values for mutant (N212G) hGSTM3, pH 6.5, 30.0 °C: Km(Reduced glutathione) 0.0001 M, Km(1-Chloro-2,4-dinitrobenzene) 0.0004 M, kcat(Reduced glutathione) 5.5 s^-1, kcat(1-Chloro-2,4-dinitrobenzene) 5.5 s^-1, kcat/Km(Reduced glutathione) 5.5e+04 M^-1 s^-1, kcat/Km(1-Chloro-2,4-dinitrobenzene) 1.38e+04 M^-1 s^-1
  values for mutant (N213G) hGSTM3, pH 6.5, 30.0 °C: Km(1-Chloro-2,4-dinitrobenzene) 0.00041 M, Km(Reduced glutathione) 0.00012 M, kcat(1-Chloro-2,4-dinitrobenzene) 14.1 s^-1, kcat(Reduced glutathione) 14.1 s^-1, kcat/Km(Reduced glutathione) 1.175e+05 M^-1 s^-1, kcat/Km(1-Chloro-2,4-dinitrobenzene) 3.44e+04 M^-1 s^-1
  values for mutant (Y119A) hGSTM3, pH 6.5, 30.0 °C: Km(Reduced glutathione) 0.00015 M, Km(1-Chloro-2,4-dinitrobenzene) 0.002 M, kcat(Reduced glutathione) 2.3 s^-1, kcat(1-Chloro-2,4-dinitrobenzene) 2.3 s^-1, kcat/Km(1-Chloro-2,4-dinitrobenzene) 1150 M^-1 s^-1, kcat/Km(Reduced glutathione) 1.53e+04 M^-1 s^-1
  values for mutant (Y119F) hGSTM3, pH 6.5, 30.0 °C: Km(Reduced glutathione) 0.00016 M, Km(1-Chloro-2,4-dinitrobenzene) 0.0021 M, kcat(Reduced glutathione) 27.1 s^-1, kcat(1-Chloro-2,4-dinitrobenzene) 27.1 s^-1, kcat/Km(1-Chloro-2,4-dinitrobenzene) 1.29e+04 M^-1 s^-1, kcat/Km(Reduced glutathione) 1.694e+05 M^-1 s^-1
  values for mutant (Y119A/N212F) hGSTM3, pH 6.5, 30.0 °C: Km(1-Chloro-2,4-dinitrobenzene) 0.002 M, Km(Reduced glutathione) 0.00013 M, kcat(1-Chloro-2,4-dinitrobenzene) 24.5 s^-1, kcat(Reduced glutathione) 24.5 s^-1, kcat/Km(Reduced glutathione) 1.885e+05 M^-1 s^-1, kcat/Km(1-Chloro-2,4-dinitrobenzene) 1.23e+04 M^-1 s^-1
  values for mutant (Y119F/N212F) hGSTM3, pH 6.5, 30.0 °C: Km(1-Chloro-2,4-dinitrobenzene) 0.00016 M, Km(Reduced glutathione) 0.0001 M, kcat(1-Chloro-2,4-dinitrobenzene) 122 s^-1, kcat(Reduced glutathione) 122 s^-1, kcat/Km(1-Chloro-2,4-dinitrobenzene) 7.63e+05 M^-1 s^-1, kcat/Km(Reduced glutathione) 1.22e+06 M^-1 s^-1
  values for mutant (Y119A/N212F/N213G) hGSTM3, pH 6.5, 30.0 °C: Km(Reduced glutathione) 0.00011 M, Km(1-Chloro-2,4-dinitrobenzene) 0.0024 M, kcat(Reduced glutathione) 17.7 s^-1, kcat(1-Chloro-2,4-dinitrobenzene) 17.7 s^-1, kcat/Km(1-Chloro-2,4-dinitrobenzene) 7400 M^-1 s^-1, kcat/Km(Reduced glutathione) 1.61e+05 M^-1 s^-1
  values for mutant (Y119F/N212F/N213G) hGSTM3, pH 6.5, 30.0 °C: Km(1-Chloro-2,4-dinitrobenzene) 8e-05 M, Km(Reduced glutathione) 0.00013 M, kcat(1-Chloro-2,4-dinitrobenzene) 52.3 s^-1, kcat(Reduced glutathione) 52.3 s^-1, kcat/Km(Reduced glutathione) 4.02e+05 M^-1 s^-1, kcat/Km(1-Chloro-2,4-dinitrobenzene) 6.53e+05 M^-1 s^-1
  values for mutant chimeric: aa 1-196 from P46439, aa 201-224 from P21266, pH 6.5, 30.0 °C: Km(1-Chloro-2,4-dinitrobenzene) 0.00062 M, Km(Reduced glutathione) 0.0004 M, kcat(1-Chloro-2,4-dinitrobenzene) 6.2 s^-1, kcat(Reduced glutathione) 6.2 s^-1, kcat/Km(Reduced glutathione) 1.55e+04 M^-1 s^-1, kcat/Km(1-Chloro-2,4-dinitrobenzene) 1e+04 M^-1 s^-1
  values for wildtype hGSTM5, pH 6.5, 30.0 °C: Km(Reduced glutathione) 0.00039 M, Km(1-Chloro-2,4-dinitrobenzene) 0.0001 M, kcat(Reduced glutathione) 59.7 s^-1, kcat(1-Chloro-2,4-dinitrobenzene) 59.7 s^-1, kcat/Km(1-Chloro-2,4-dinitrobenzene) 5.97e+05 M^-1 s^-1, kcat/Km(Reduced glutathione) 1.531e+05 M^-1 s^-1
  values for mutant (delPVC) hGSTM3, pH 6.5, 30.0 °C: Km(Reduced glutathione) 0.0001 M, Km(1-Chloro-2,4-dinitrobenzene) 0.001 M, kcat(Reduced glutathione) 4.2 s^-1, kcat(1-Chloro-2,4-dinitrobenzene) 4.2 s^-1, kcat/Km(1-Chloro-2,4-dinitrobenzene) 4200 M^-1 s^-1, kcat/Km(Reduced glutathione) 4.2e+04 M^-1 s^-1
Homo sapiens: glutathione transferase (EC 2.5.1.18), GSTM4 (Q03013). Source: The Enhanced Affinity for Thiolate Anion and Activation of Enzyme-bound Glutathione Is Governed by an Arginine Residue of Human Mu Class Glutathione S-Transferases (PMID 10652317).
  1-Chloro-2,4-dinitrobenzene + Reduced glutathione => S-(2,4-Dinitrophenyl)glutathione + HCl; rate law Random sequential; recombinant; pH 4; Km(Reduced glutathione) 0.0004 ± 5e-05 M, concentration(1-Chloro-2,4-dinitrobenzene) 5e-06 to 0.0025 M, kcat/Km(1-Chloro-2,4-dinitrobenzene) 1400 M^-1 s^-1, kcat 1.2 ± 0.2 s^-1, concentration(Reduced glutathione) 2e-06 to 0.005 M, Km(1-Chloro-2,4-dinitrobenzene) 0.00084 ± 0.0002 M, kcat/Km(Reduced glutathione) 3000 M^-1 s^-1
  Reduced glutathione + 1-Chloro-2,4-dinitrobenzene => HCl + S-(2,4-Dinitrophenyl)glutathione
Lucilia cuprina: glutathione transferase (EC 2.5.1.18).
  Reduced glutathione + 1-Chloro-2,4-dinitrobenzene => HCl + S-(2,4-Dinitrophenyl)glutathione; recombinant; 30 °C; concentration(1-Chloro-2,4-dinitrobenzene) 0 to 0.001 M, kcat/Km(1-Chloro-2,4-dinitrobenzene) 6.01e+04 ± 6260 M^-1 s^-1, Km(1-Chloro-2,4-dinitrobenzene) 0.00015 ± 2.9e-05 M, concentration(Reduced glutathione) 0 to 0.001 M, Vmax 0.000335 ± 2.867e-05 mol s^-1 g^-1, Km(Reduced glutathione) 0.00051 ± 9.3e-05 M, kcat/Km(Reduced glutathione) 2.32e+04 ± 600 M^-1 s^-1
Lucilia cuprina: glutathione transferase (EC 2.5.1.18), GST1 (P42860). Source: Evidence for an essential serine residue in the active site of the Theta class glutathione transferases (PMID 7575461).
  Reduced glutathione + 1-Chloro-2,4-dinitrobenzene => HCl + S-(2,4-Dinitrophenyl)glutathione
  values for wildtype, 30.0 °C: Km(Reduced glutathione) 0.00051 M, Km(1-Chloro-2,4-dinitrobenzene) 0.00015 M, kcat/Km(Reduced glutathione) 2.32e+04 M^-1 s^-1, kcat/Km(1-Chloro-2,4-dinitrobenzene) 6.01e+04 M^-1 s^-1
  values for mutant S9A, 30.0 °C: Km(Reduced glutathione) 0.00665 M, Km(1-Chloro-2,4-dinitrobenzene) 0.00122 M, kcat/Km(1-Chloro-2,4-dinitrobenzene) 660 M^-1 s^-1, kcat/Km(Reduced glutathione) 7.8 M^-1 s^-1
  values for mutant S9T, 30.0 °C: Km(Reduced glutathione) 0.00116 M, Km(1-Chloro-2,4-dinitrobenzene) 0.00095 M, kcat/Km(1-Chloro-2,4-dinitrobenzene) 1.625e+04 M^-1 s^-1, kcat/Km(Reduced glutathione) 207 M^-1 s^-1